Thonzonium bromide (USAN)
KEGG drug D02140
Also called: Tonzonium bromide (INN); Thonzide (TN)

## Properties
Formula: C32H55N4O. Br
Exact mass: 590.3559
Mol weight: 591.71

## Efficacy
Detergent

## Targets
V-ATPase

## Pathways of the targets
Oxidative phosphorylation (ko00190)

## Comment
Product (mixture): D02139<US>

## Cross-references
CAS: 553-08-2
PubChem: 7849201
LigandBox: D02140
J-GLOBAL: J244.631F
